hspb7 (ZFIN:ZDB-GENE-041010-136)
GO-CAM causal activity model. Organism: Danio rerio.

Annotated activities:
- hspb7 acts causally upstream of or within determination of heart left/right asymmetry [physical interaction: PMID 24140541]
- hspb7 acts causally upstream of or within left/right pattern formation [mutant phenotype: PMID 24140541]
- hspb7 has no recorded molecular function [no data found: GO_REF:0000015]
- hspb7 acts causally upstream of or within autophagy [mutant phenotype: PMID 29331499]
- hspb7 acts causally upstream of or within Kupffer's vesicle development [mutant phenotype: PMID 23850773]
- hspb7 acts causally upstream of or within determination of digestive tract left/right asymmetry [mutant phenotype: PMID 24140541]
- hspb7 acts causally upstream of or within cardioblast migration to the midline involved in heart rudiment formation [mutant phenotype: PMID 24140541]